# (S)-2-haloacid dehalogenase (configuration-retaining)
KEGG reaction R07309

Equation
(S)-2-Haloacid + H2O <=> (S)-2-Hydroxyacid + Halide

Compounds
* H2O (C00001, H2O)
* Halide (C00462, HX)
* (S)-2-Haloacid (C02103, C2H2O2XR)
* (S)-2-Hydroxyacid (C15565, C2H3O3R)

Substrate-product pairs
* (S)-2-Haloacid / (S)-2-Hydroxyacid (RC01005)

Enzymes
* 2-haloacid dehalogenase (configuration-retaining) (EC 3.8.1.11)

Cross-references
* RHEA: 12075
